Organism: Pseudomonas aeruginosa PAO1
Location: Cytoplasmic
General function: regulation of transcription, DNA-templated
Specific function: sequence-specific DNA binding transcription factor activity

## Gene Ontology
Function: sequence-specific DNA binding transcription factor activity
Process: regulation of transcription, DNA-templated

Protein: probable transcriptional regulator (PA1570)